Drug: Guanacline sulfate (USAN)
KEGG drug D04376

Properties
* Formula: C9H18N4. H2SO4. 2H2O
* Exact mass: 316.1417
* Mol weight: 316.38

Efficacy
* Antihypertensive

Comment
* Guanidine derivative

Cross-references
* CAS: 23389-32-4
* PubChem: 47206275
* LigandBox: D04376
